Pathway figure: EIF2A serine 51 phosphorylation-ATF4 arm promotes HIPPO signaling and cell death under oxidative stress
Paper: The eIF2α serine 51 phosphorylation-ATF4 arm promotes HIPPO signaling and cell death under oxidative stress. Kamindla Rajesh, et al. Oncotarget. 2016 Aug 9;7(32):51044-51058. PMC5239457, Figure 7
Text mining of the figure suggests these Homo sapiens genes: EIF2A, ATF4, MST1, WWP1, LATS1, LATS2, FOXO1

Caption: Induction of eIF2αP in cells subjected to oxidative stress leads to ATF4 upregulation at the translational level, which in turn inhibits the expression of E3 ubiquitin ligases NEDD4.2 and WWP1 that target LATS1 for degradation [, ]. LATS1 stabilization results in the phosphorylation and cytoplasmic sequestration of YAP/TAZ, which impairs YAP/TAZ-dependent expression of genes involved in cell survival and proliferation. Interaction of YAP/TAZ with FOXO1 has been demonstrated to play a key role in the induction of anti-oxidant genes and cell survival under oxidative stress [].
